Organism: Pseudomonas aeruginosa (strain UCBPP-PA14)

Sub-pathway: D-glyceraldehyde 3-phosphate and glycerone phosphate from D-glucose
Step 2 of 4: Glucose-6-phosphate isomerase, gene pgi (PA14_62620), UniProt Q02FU0, EC 5.3.1.9
  alpha-D-glucose 6-phosphate = beta-D-fructose 6-phosphate [RHEA:11816]
  Location: Cytoplasm
  Function: Catalyzes the reversible isomerization of glucose-6-phosphate to fructose-6-phosphate.
  Evidence for the pathway: by sequence model

Sub-pathway: D-glyceraldehyde 3-phosphate from glycerone phosphate
Step 1 of 1: Triosephosphate isomerase, gene tpiA (PA14_62830), UniProt Q02FS4, EC 5.3.1.1
  D-glyceraldehyde 3-phosphate = dihydroxyacetone phosphate [RHEA:18585]
  Location: Cytoplasm
  Evidence for the pathway: by sequence model

Sub-pathway: pyruvate from D-glyceraldehyde 3-phosphate
Step 2 of 5: Phosphoglycerate kinase, gene pgk (PA14_07190), UniProt Q02TL3, EC 2.7.2.3
  (2R)-3-phosphoglycerate + ATP = (2R)-3-phospho-glyceroyl phosphate + ADP [RHEA:14801]
  Location: Cytoplasm
  Evidence for the pathway: by sequence model
Step 3 of 5: 2,3-bisphosphoglycerate-independent phosphoglycerate mutase, gene gpmI (PA14_67770), UniProt Q02EN5, EC 5.4.2.12
  (2R)-2-phosphoglycerate = (2R)-3-phosphoglycerate [RHEA:15901]
  Cofactors: Mn(2+)
  Evidence for the pathway: by sequence model
Step 4 of 5: Enolase, gene eno (PA14_17320), UniProt Q02RA7, EC 4.2.1.11
  (2R)-2-phosphoglycerate = phosphoenolpyruvate + H2O [RHEA:10164]
  Cofactors: Mg(2+)
  Location: Cytoplasm. Secreted. Cell surface
  Function: Catalyzes the reversible conversion of 2-phosphoglycerate (2-PG) into phosphoenolpyruvate (PEP). It is essential for the degradation of carbohydrates via glycolysis.
  Evidence for the pathway: by sequence model

Pathway: glycolysis (carbohydrate degradation) in Pseudomonas aeruginosa (strain UCBPP-PA14).
